4-amino-4,6-dideoxy-D-mannose (cpd25666) in ModelSEED biochemistry

formula C16H25N6O14P2, charge -1, mass 604.0; SMILES C[C@H]1O[C@H](OP(=O)([O-])OP(=O)([O-])OC[C@H]2O[C@@H](n3cnc4c(=O)[nH]c(N)nc43)[C@H](O)[C@@H]2O)[C@@H](O)[C@@H](O)[C@@H]1[NH3+]; InChIKey PMFIPWCEUCAMAY-YVXBHLEUSA-M

Synonyms: GDP-4-amino-4,6-dideoxy-alpha-D-mannose; GDP-D-perosamine; GDP-alpha-D-perosamine; guanosine 5'-[3-(4-azaniumyl-4,6-dideoxy-alpha-D-mannopyranose) diphosphate]

KEGG C20638; MetaCyc CPD-9387; ChEBI 73996

Consumed in:
- 2-Oxoglutarate + 2 H+ + 4-amino-4,6-dideoxy-D-mannose => H2O + L-Glutamate + GDP-4-dehydro-D-rhamnose (rxn25263)
- 2-Oxoglutarate + 4-amino-4,6-dideoxy-D-mannose <=> L-Glutamate + GDP-4-dehydro-D-rhamnose (rxn40254, EC 2.6.1.102)
- Acetyl-CoA + 4-amino-4,6-dideoxy-D-mannose <=> CoA + H+ + GDP-4-acetamido-4,6-dideoxy-alpha-D-mannose (rxn40293, EC 2.3.1.227)
- 10-Formyltetrahydrofolate + 4-amino-4,6-dideoxy-D-mannose <=> H+ + Tetrahydrofolate + GDP-N-formyl-alpha-D-perosamine (rxn56556)
- 4-amino-4,6-dideoxy-D-mannose + FORMYL-THF-GLU-N <=> H+ + THF-GLU-N + GDP-N-formyl-alpha-D-perosamine (rxn58600)